antimony trichloride
Mus musculus, Comparative Toxicogenomics Database, MeSH C054672

Antimony trichloride results in increased expression of mRNA:
- Atf6, Casp12, Casp3, Ddit3, Ern2, Hspa5, Itpr2, Ryr2, Trp53, Xbp1 (PMID 34091186)

Antimony trichloride results in increased expression of protein:
- Ddit3, Hspa5, Mapk8, Ryr2, Trp53, Xbp1 (PMID 34091186)

Antimony trichloride results in decreased expression of mRNA:
- Atp2a2 (PMID 34091186)

Antimony trichloride results in decreased expression of protein:
- Atp2a2 (PMID 34091186)

Antimony trichloride results in increased cleavage of protein:
- Casp3 (PMID 34091186)

Interactions in context:
- [Arsenic Trioxide co-treated with antimony trichloride] results in increased expression of ATF6 mRNA (PMID 34091186)
- [Arsenic Trioxide co-treated with antimony trichloride] results in decreased expression of ATP2A2 mRNA (PMID 34091186)
- Arsenic Trioxide promotes the reaction [antimony trichloride results in decreased expression of ATP2A2 protein] (PMID 34091186)
- [Arsenic Trioxide co-treated with antimony trichloride] results in increased expression of CAMK2G mRNA (PMID 34091186)
- [arsenic trichloride co-treated with antimony trichloride] results in increased expression of CASP12 mRNA (PMID 34091186)
- arsenic trichloride promotes the reaction [antimony trichloride results in increased cleavage of CASP3 protein] (PMID 34091186)
- arsenic trichloride promotes the reaction [antimony trichloride results in increased expression of CASP3 mRNA] (PMID 34091186)
- antimony trichloride promotes the reaction [arsenic trichloride results in increased expression of DDIT3 protein] (PMID 34091186)
- arsenic trichloride promotes the reaction [antimony trichloride results in increased expression of DDIT3 mRNA] (PMID 34091186)
- arsenic trichloride promotes the reaction [antimony trichloride results in increased expression of DDIT3 protein] (PMID 34091186)
- [Arsenic Trioxide co-treated with antimony trichloride] results in increased expression of ERN2 mRNA (PMID 34091186)
- antimony trichloride promotes the reaction [Arsenic Trioxide results in increased expression of HSPA5 mRNA] (PMID 34091186)
- [arsenic trichloride co-treated with antimony trichloride] results in increased expression of HSPA5 protein (PMID 34091186)
- Arsenic Trioxide promotes the reaction [antimony trichloride results in increased expression of HSPA5 mRNA] (PMID 34091186)
- antimony trichloride promotes the reaction [Arsenic Trioxide results in increased expression of ITPR2 mRNA] (PMID 34091186)
- Arsenic Trioxide promotes the reaction [antimony trichloride results in increased expression of ITPR2 mRNA] (PMID 34091186)
- [arsenic trichloride co-treated with antimony trichloride] results in increased expression of MAPK8 mRNA (PMID 34091186)
- arsenic trichloride promotes the reaction [antimony trichloride results in increased expression of MAPK8 protein] (PMID 34091186)
- antimony trichloride promotes the reaction [Arsenic Trioxide results in decreased expression of RYR2 protein] (PMID 34091186)
- [Arsenic Trioxide co-treated with antimony trichloride] results in increased expression of RYR2 mRNA (PMID 34091186)
- Arsenic Trioxide promotes the reaction [antimony trichloride results in decreased expression of RYR2 protein] (PMID 34091186)
- antimony trichloride promotes the reaction [Arsenic Trioxide results in increased expression of TRP53 protein] (PMID 34091186)
- arsenic trichloride promotes the reaction [antimony trichloride results in increased expression of TRP53 mRNA] (PMID 34091186)
- arsenic trichloride promotes the reaction [antimony trichloride results in increased expression of TRP53 protein] (PMID 34091186)
- Arsenic Trioxide promotes the reaction [antimony trichloride results in increased expression of TRP53 protein] (PMID 34091186)
- antimony trichloride promotes the reaction [Arsenic Trioxide results in increased expression of XBP1 protein] (PMID 34091186)
- [arsenic trichloride co-treated with antimony trichloride] results in increased expression of XBP1 mRNA (PMID 34091186)
- arsenic trichloride inhibits the reaction [antimony trichloride results in increased expression of XBP1 protein] (PMID 34091186)
